Organism: Homo sapiens

Regulation collected from pathway and interaction resources:
EYA3 (Protein phosphatase EYA3) activates [this complex] [SIGNOR; PMID 14628042]

Intercellular roles and location: intracellular

Target: DACH1+SIX1
Identifier: complex of Q15475_Q9UI36